Pathway involving the non-canonical NF-kB activation through NF-kB-inducing kinase (NIK/MAP3K14), modulated by cIAPs
BIRC3 and BIRC5: multi‐faceted inhibitors in cancer. Raffaele Frazzi. Cell Biosci. 2021;11:8. PMC7792207, F3

Schematic representation of the pathway involving the non-canonical NF-kB activation through NF-kB-inducing kinase (NIK/MAP3K14), modulated by cIAPs

Candidate Homo sapiens genes, from OCR of the figure and alias matching: CD40, TRAF2, TRAF3, RELB
